Csf3r: innate immunity interactions
Curated in InnateDB. Organism: Mus musculus.

- Cebpa interacts with Csf3r (physical association; Csf3r dna). chromatin immunoprecipitation assay, T cell, T-lymphocyte cell line, PMID 18363963
- Csf3r interacts with Grb2 (physical association). anti bait coimmunoprecipitation, myeloid progenitor cell, leukemia cell line, PMID 9824671
- Csf3r interacts with Hck (physical association). anti bait coimmunoprecipitation, myeloid progenitor cell, leukemia cell line, PMID 9790917
- Csf3r interacts with Irf8 (physical association; Csf3r dna). chromatin immunoprecipitation array, macrophage, ascites, PMID 21731497
- Csf3r physically interacts with Lck (physical interaction). far western blotting, PMID 9790917
- Fth1 interacts with Csf3r (physical association). two hybrid, PMID 15123426; anti bait coimmunoprecipitation, hematopoietic stem cell, bone marrow, PMID 15123426
- Inpp5d physically interacts with Csf3r (physical interaction). far western blotting, pro-B cell, peripheral blood, PMID 15470047
- Shc1 interacts with Csf3r (physical association). anti bait coimmunoprecipitation, myeloid progenitor cell, leukemia cell line, PMID 9824671